Sulfoquinovosyldiacylglycerol (1-(11Z)-octadecenoyl,2-hexadecanoyl, 18:1(11Z)/16:0) (cpd30554) in ModelSEED biochemistry

Formed in:
- Sulfoquinovosyldiacylglycerol (1-(11Z)-octadecenoyl,2-hexadecanoyl, 18:1(11Z)/16:0) [outside] <=> Sulfoquinovosyldiacylglycerol (1-(11Z)-octadecenoyl,2-hexadecanoyl, 18:1(11Z)/16:0) [inside] (rxn34407)
- UDP-6-sulfoquinovose + 1,2-Diacyl-sn-glycerol (1-(11Z)-octadecenoyl,2-hexadecanoyl, 18:1(11Z)/16:0) <=> UDP + H+ + Sulfoquinovosyldiacylglycerol (1-(11Z)-octadecenoyl,2-hexadecanoyl, 18:1(11Z)/16:0) (rxn35089)
Consumed in:
- coniferonyl-coa + Sulfoquinovosyldiacylglycerol (1-(11Z)-octadecenoyl,2-hexadecanoyl, 18:1(11Z)/16:0) <=> CoA + 2'-O-all-cis-5,9,12,15-octadecatetraenoyl-sulfoquinovosyldiacylglycerol (2'-18:4(5,9,12,15)/18:1(11Z)/16:0) (rxn35084)
- pinolenyl-coa + Sulfoquinovosyldiacylglycerol (1-(11Z)-octadecenoyl,2-hexadecanoyl, 18:1(11Z)/16:0) <=> CoA + 2'-O-all-cis-5,9,12-octadecatrienoyl-sulfoquinovosyldiacylglycerol (2'-18:3(5,9,12)/18:1(11Z)/16:0) (rxn35086)